Pathway figure: Canonical and non-canonical IL-4 and IL-13 signaling pathways:
Paper: Modulation of IL-4/IL-13 cytokine signaling in the context of allergic disease. Archana Shankar, et al. J Allergy Clin Immunol. ;150(2):266-276. PMC9371363, F1
Candidate Homo sapiens genes, from OCR of the figure and alias matching: IL4R, JAK3, PI3, IRS1, STAT6, JAK1, SRC, TYK2, JAK2, STAT3, IL13RA2

Caption: Canonical pathways (marked in dashed green box) activated in response to type I and type II IL-4R signaling involve JAK/STAT-mediated phosphorylation of STAT6. Activation of the type 1 IL-4R also leads to activation of IRS-2 and downstream activation of PI3K, Akt and mTOR. Non-canonical activation (marked in red dashed box) of SRC, ERK1/2 and p38 MAPK in response to IL-4, or ERK1/2 and PI3K in response to IL-13, have also been described to contribute important biological outcomes. As activation of PI3K/AKT/mTOR is directly attributable to γc/JAK3-driven phosphorylation of Y647 in IL-4Rα in the type 1 IL-4R complex, but IL-13Rα1/TYK2-driven phosphorylation of Y647 has not been described for the type II IL-4R, PI3K/AKT activation is considered canonical downstream of the type I IL-4R, but non-canonical downstream of the type II IL-4R complex. IL-13 can also signal through IL-13Rα2 (marked in dashed blue box) to activate/phosphorylate Akt/PKC and Ras/ERK1/2 pathway to induce TGFβ, Tenascin-c and other IL-13Rα2-associated genes.
